(2S)-naringenin + reduced [NADPH--hemoprotein reductase] + O2 = (S)-eriodictyol + oxidized [NADPH--hemoprotein reductase] + H2O + H(+)
Rhea reaction RHEA:61096

Left side:
- (2S)-naringenin [(S)-naringenin]: CHEBI:17846; formula C15H12O5, charge 0; SMILES O=C1C[C@@H](c2ccc(O)cc2)Oc2cc(O)cc(O)c21
- reduced [NADPH--hemoprotein reductase]: GENERIC:11964; reactive part FMNH2 (CHEBI:57618)
- O2 [dioxygen]: CHEBI:15379; formula O2, charge 0; SMILES O=O
Right side:
- (S)-eriodictyol [eriodictyol]: CHEBI:28412; formula C15H12O6, charge 0; SMILES O=C1C[C@@H](c2ccc(O)c(O)c2)Oc2cc(O)cc(O)c21
- oxidized [NADPH--hemoprotein reductase]: GENERIC:11965; reactive part FMN (CHEBI:58210)
- H2O [water]: CHEBI:15377; formula H2O, charge 0; SMILES O
- H(+) [hydron]: CHEBI:15378; formula H, charge 1; SMILES [H+]
Reaction SMILES (left to right): O=C1C[C@@H](C2=CC=C(O)C=C2)OC2=CC(O)=CC(O)=C12.CC1=C(C)C=C2C(=C1)NC1=C(NC(=O)NC1=O)N2C[C@H](O)[C@H](O)[C@H](O)COP(=O)([O-])[O-].O=O>>O=C1C[C@@H](C2=CC=C(O)C(O)=C2)OC2=CC(O)=CC(O)=C12.CC1=C(C)C=C2C(=C1)/N=C1/C(=O)[N-]C(=O)N=C1N2C[C@H](O)[C@H](O)[C@H](O)COP(=O)([O-])[O-].[H]O[H].[H+]
Status: approved, chemically balanced.
Gene Ontology function: GO:0016711 flavonoid 3'-monooxygenase activity
Cross-references: MetaCyc RXN-7652; KEGG R02442
Comment: RHEA:61096 part of RHEA:61104
Specific form of: a 3',5'-unsubstituted flavanone + reduced [NADPH--hemoprotein reductase] + O2 = a 3'-hydroxy,5'-unsubstituted flavanone + oxidized [NADPH--hemoprotein reductase] + H2O + H(+) (RHEA:10592); a 3'-unsubstituted flavone + reduced [NADPH--hemoprotein reductase] + O2 = a 3'-hydroxyflavone + oxidized [NADPH--hemoprotein reductase] + H2O + H(+) (RHEA:16337)

Enzymes curated in Swiss-Prot (9 proteins, 6 organisms):
- Crocosmia x crocosmiiflora (Montbretia) (Crocosmia aurea x Crocosmia pottsii): CYP75B138, Flavonoid 3',5'-hydroxylase CYP75B138 (A0A4D6Q414; physiological direction left-to-right; experimental; PMID:31004005); CYP75B137, Flavonoid 3'-monooxygenase CYP75B137 (A0A4D6Q415; physiological direction left-to-right; experimental; PMID:31004005)
- Petunia hybrida (Petunia): CYP75A1, Flavonoid 3',5'-hydroxylase 1 (P48418; physiological direction left-to-right; experimental; PMID:10476065); CYP75A3, Flavonoid 3',5'-hydroxylase 2 (P48419; physiological direction left-to-right; by similarity)
- Campanula medium (Canterbury bells): CYP75A6, Flavonoid 3',5'-hydroxylase (O04773; physiological direction left-to-right; by similarity)
- Eustoma russellianum (Showy prairie gentian) (Eustoma grandiflorum): CYP75A7, Flavonoid 3',5'-hydroxylase (O04790; physiological direction left-to-right; curator inference; PMID:10567704); CYP75A5, Flavonoid 3',5'-hydroxylase (Q96418; physiological direction left-to-right; by similarity)
- Gentiana triflora (Clustered gentian): CYP75A4, Flavonoid 3',5'-hydroxylase (Q96581; physiological direction left-to-right; by similarity)
- Solanum melongena (Eggplant) (Aubergine): CYP75A2, Flavonoid 3',5'-hydroxylase (P37120; physiological direction left-to-right; by similarity)

Literature: PMID:31004005
